androstan-3-ol
Mus musculus, Comparative Toxicogenomics Database, MeSH C000658

Androstan-3-ol binds to protein:
- Nr1i3 (PMID 23015691)

Androstan-3-ol results in decreased activity of protein alternative form:
- Nr1i3 (PMID 21778469)

Androstan-3-ol results in decreased expression of mRNA:
- Nr1i3 (PMID 16929008)

Interactions in context:
- [4-nonylphenol inhibits the reaction [androstan-3-ol binds to and results in decreased activity of NR1I3 protein]] which results in increased expression of CYP2B6 mRNA (PMID 17483497)
- androstan-3-ol inhibits the reaction [NR1I3 protein binds to NCOA1 protein] (PMID 23015691)
- androstan-3-ol promotes the reaction [NR1I2 protein binds to NCOA1 protein] (PMID 15833898)
- 1,4-bis(2-(3,5-dichloropyridyloxy))benzene inhibits the reaction [androstan-3-ol binds to and results in decreased activity of NR1I3 protein] (PMID 18832183)
- 1,4-bis(2-(3,5-dichloropyridyloxy))benzene inhibits the reaction [androstan-3-ol results in decreased activity of NR1I3 protein alternative form] (PMID 21778469)
- 4-nonylphenol inhibits the reaction [androstan-3-ol binds to and results in decreased activity of NR1I3 protein] (PMID 17483497)
- androstan-3-ol binds to and results in decreased activity of NR1I3 protein (PMID 15905360, 18832183, 23015691)
- androstan-3-ol inhibits the reaction [1,4-bis(2-(3,5-dichloropyridyloxy))benzene results in increased activity of NR1I3 protein alternative form] (PMID 21778469)
- androstan-3-ol inhibits the reaction [NR1I3 protein results in increased susceptibility to Acetaminophen] (PMID 12376703)
